AGL (amylo-alpha-1, 6-glucosidase, 4-alpha-glucanotransferase)
Signalling relations curated in SPIKE. Organism: Homo sapiens.

Interacts with: SMAD3 (Y2H) [PMID 17145710]